One subsystem of iCstr1197FB23 (BioModels MODEL2304270003), a genome-scale metabolic model of Corynebacterium striatum: 9 reactions and 8 genes.

- 3-(3-hydroxy-phenyl)propionate + H+ + NADH + O2 → 3-(2,3-Dihydroxyphenyl)propanoate + H2O + NAD+ in the default. 3-(3-hydroxy-phenyl)propionate hydroxylase (EC 1.14.13.127), encoded by I6J27_03445.
- 3-(2,3-Dihydroxyphenyl)propanoate + O2 → H+ + 2-Hydroxy-6-oxonona-2,4-diene-1,9-dioate in the default. 2,3-dihydroxypheylpropionate 1,2-dioxygenase (EC 1.13.11.16), no gene assigned.
- CoA + 3-Oxoadipyl-CoA → Acetyl-CoA + Succinyl-CoA in the default. 3-oxoadipyl-CoA thiolase (EC 2.3.1.16, 2.3.1.174), encoded by I6J27_03700.
- 4-Hydroxy-2-oxopentanoate → Acetaldehyde + Pyruvate in the default. 4-hydroxy-2-oxopentanoate aldolase (EC 4.1.2.n4, 4.1.3.39), no gene assigned.
- H2O + O2 + Phenethylamine → Hydrogen peroxide + Ammonium + Phenylacetaldehyde in the default. Phenethylamine oxidase (EC 1.4.3.21, 1.4.3.22, 1.4.3.4, 1.4.3.6), encoded by I6J27_12750.
- H2O + NAD+ + Phenylacetaldehyde ⇌ 2 H+ + NADH + Phenylacetic acid in the default. Aldehyde dehydrogenase (phenylacetaldehyde, NAD) (EC 1.2.1.39, 1.2.1.5), encoded by I6J27_04585.
- ATP + CoA + Phenylacetic acid → AMP + Phenylacetyl-CoA + Diphosphate in the default. Phenylacetate-CoA ligase (EC 6.2.1.30), encoded by I6J27_03745.
- H2O + O2 + Phenethylamine → Hydrogen peroxide + Ammonium + Phenylacetaldehyde in the default. Phenethylamine oxidase (EC 1.4.3.21, 1.4.3.22, 1.4.3.4, 1.4.3.6), no gene assigned.
- 2-Oxoglutarate + L-Phenylalanine ⇌ L-Glutamate + Phenylpyruvate in the default. Phenylalanine transaminase (EC 2.6.1.1, 2.6.1.5, 2.6.1.57, 2.6.1.9), encoded by I6J27_12850 or I6J27_13525 or I6J27_04475.

Genes: I6J27_03445, I6J27_03700, I6J27_04585, I6J27_03745, I6J27_12750, I6J27_12850, I6J27_13525, I6J27_04475

Subsystem: Phenylalanine metabolism